6-phosphofructokinase type C (gene PFKP, UniProt Q01813, HMDBP00734, locus 10p15.3-p15.2); also called 6-phosphofructokinase, platelet type, PFK-C, Phosphofructo-1-kinase isozyme C, Phosphofructokinase 1, Phosphohexokinase

Organism: Homo sapiens
EC: 2.7.1.11
General function: Involved in 6-phosphofructokinase activity
Specific function: Catalyzes the third step of glycolysis, the phosphorylation of fructose-6-phosphate (F6P) by ATP to generate fructose-1,6-bisphosphate (FBP) and ADP.
Domains: PFK (PF00365)

Reactions
reaction R03236 (experimental data)
reaction R03237 (experimental data)
reaction R03238 (experimental data)
reaction R03239 (experimental data)
reaction R04779 (experimental data)

Pathways
Fructose and mannose metabolism (map00051); Galactose metabolism (map00052); glycolysis; Glycolysis / Gluconeogenesis (map00010); Pentose phosphate pathway (map00030)

Associated metabolites
Magnesium; Cytidine triphosphate; Inosine triphosphate; Phosphoenolpyruvic acid; Uridine triphosphate; Uridine 5'-diphosphate; Adenosine triphosphate; Guanosine diphosphate; ADP; CDP; IDP; Beta-D-Fructose 6-phosphate; D-Tagatose 1,6-bisphosphate; D-Tagatose 6-phosphate; Fructose 1,6-bisphosphate; Fructose 6-phosphate

Gene Ontology
Biological process: protein homotetramerization; glycolysis; fructose 1,6-bisphosphate metabolic process; fructose 6-phosphate metabolic process; small molecule metabolic process
Cellular component: 6-phosphofructokinase complex
Component: 6-phosphofructokinase complex; cytoplasm; intracellular part; macromolecular complex; cell part; protein complex
Function: catalytic activity; phosphotransferase activity, alcohol group as acceptor; transferase activity, transferring phosphorus-containing groups; transferase activity; 6-phosphofructokinase activity; phosphofructokinase activity
Molecular function: fructose-6-phosphate binding; 6-phosphofructokinase activity; ATP binding; metal ion binding
Process: metabolic process; hexose metabolic process; small molecule metabolic process; alcohol metabolic process; monosaccharide metabolic process; glucose metabolic process; glucose catabolic process; glycolysis

References
PMID 14702039, PMID 15489334, PMID 15592455, PMID 19608861, PMID 18669648, PMID 19690332, PMID 18691976, PMID 15302935, PMID 19413330, PMID 15164054, PMID 16964243, PMID 8117307, PMID 1834056